Phenylephrine (part 1 of 7)
Rattus norvegicus, Comparative Toxicogenomics Database, MeSH D010656

Phenylephrine results in increased expression of mRNA:
- Abhd2, Acat2, Acot2, Actr3, Adprhl1, Ak4, Aldh18a1, Areg, Asb4, Asns, Atf5, Atp9a, Avpi1, Bambi, Bdh1, Bdkrb2, Bdnf, Btg3, Ccl27, Chchd6, Clic4, Cnn1, Cspg4, Csrp2, Cyp26b1, Cyp51, Dhcr7, Dnajb5, Hbegf, Dusp1, Ecm1, Egln3, Elovl5, Eno2, Eno3, Epb41l4b, Fads3, Fdx1, Fgf12, Fgf18, Fhl1, Fxyd5, Gmfg, Herc3, Higd1a, Hmgcs1, Hspb3, Id1, Id4, Idi1, Inha, Itga9, Itgb3bp, Itgb8, Kdelr3, Lamc1, Lamc2, Ldlr, Lmcd1, Lyl1, Mafk, Mllt11, Msmo1, Msn, Mthfd1l, Mustn1, Mybl1, Myl1, Ncald, Nid2, Nr4a3, P2rx5, P4ha1, Pcsk6, Pde4b, Pdlim3, Pea15, Pfkl, Phgdh, Phlda1, Plaat1, Procr, Psph, Ptgis, Pvr, Pygl, Rai14, Ramp3, Rapgef4, Rnd1, Rnf39, Rock2, Sc5d, Scd2, Septin5, Sik1, Slc16a3, Slc1a3, Slc7a1, Spry1, Sqle, St3gal2, St3gal4, St8sia5, Tgfb3, Tgm2, Timp1, Tmem43, Tmsb15b2, Tnfrsf12a, Tpm2, Trib3, Tubb6, Uchl1, Vcan, Wfdc1, Wif1, Xpr1, Zdhhc2 (PMID 18158353)
- Adora1, Adora2a, Adora3, Slc29a1 (PMID 19966059)
- Clu, Tgfb2, Tgfbr1, Tgfbr2 (PMID 19443575)
- Plcb1, Plcb3, Plcd1, Plcg1 (PMID 16714034)
- Acta1, Myh7, Nppa (PMID 10642269)
- Acta2, Myocd (PMID 16556869)
- Adm, Ramp2 (PMID 17250927)
- Bcl2, Pthlh (PMID 19910689)
- Elk1, Fos (PMID 10900171)
- Nr3c1, Nr3c2 (PMID 16533503)
- Ptgs2, Tnf (PMID 18701451)
- Slc2a1, Taf1 (PMID 15808844)
- Agt (PMID 27094369)
- Atp1b1 (PMID 11204457)
- Atp2a2 (PMID 16236312)
- Bnip3l (PMID 16291751)
- Ca2 (PMID 17124262)
- Cav3 (PMID 15725944)
- Ccl2 (PMID 15728586)
- Ccn2 (PMID 15276029)
- Corin (PMID 15191894)
- Cpt1b (PMID 11879187)
- Crem (PMID 12791704)
- Cyp11b2 (PMID 19966502)
- Dio2 (PMID 15345674)
- Ece1 (PMID 15007106)
- Edn1 (PMID 10788492)
- Egr1 (PMID 10779383)
- Ep300 (PMID 11705990)
- Gja1 (PMID 16352648)
- Glrx3 (PMID 16809552)
- Il6 (PMID 11406463)
- Jun (PMID 12169099)
- Mef2c (PMID 10737771)
- Mir21 (PMID 17525252)
- Myl2 (PMID 11470465)
- Nos3 (PMID 15753950)
- Nppb (PMID 11754973)
- Ppp3cb (PMID 10655507)
- Rcan1 (PMID 25358972)
- Rgs2 (PMID 15452191)
- S100b (PMID 15652358)
- Serpine1 (PMID 15808835)
- Slc8a1 (PMID 11179087)
- Slc9a1 (PMID 16517124)
- Tgfb1 (PMID 10406839)
- Trpc3 (PMID 19244478)

Phenylephrine results in decreased expression of mRNA:
- Abcc9, Abtb3, Adhfe1, Angptl4, Arhgef12, Arrdc3, Asb18, Auts2, Bckdha, Bdh2, Bmp7, Boll, Cadps, Camk2a, Cd200, Clic2, Col18a1, Colec12, Csnk2a1, Ctsc, Cxcl1, Cxcl10, Cxcl11, Cxcl6, Cxxc4, Dapk1, Dnah12, Doc2g, Dpt, Epas1, Epha4, Ephx2, Fabp4, Fam110b, Galnt13, Gamt, Gja5, Gpm6a, Gstk1, Gstm3, Hamp, Hdgfl2, Igfbp5, Igtp, Irf7, Isg15, Kdr, Kif5b, Klhl24, Kmt2e, Lgals3bp, Lrrc27, Man1a1, Masp1, Mfap4, Mfhas1, Mgll, Myh14, Nrep, Ogn, Pacc1, Pcp4, Pdk2, Pex11a, Pkp4, Pla2g2a, Ptprf, Ptprk, Pycard, Rab3b, Rapsn, Rasd2, Rev3l, Runx1t1, Selenbp1, Sema6d, Slc16a10, Slc16a7, Slc4a1ap, Smoc2, Sord, Sox6, Spta1, Sqstm1, Stat1, Stmn1, Drc5, Tmem140, Tmem176b, Tox, Trdn, Trim2, Trim25, Trim34, Ubn1, Vcam1, Zfp46, Zfp503 (PMID 18158353)
- Atp2a2, Myh6, Thrb (PMID 11577024)
- Acadm, Ppara (PMID 19699196)
- Cpt1b, Pdk4 (PMID 15721863)
- Kcnd2, Kcnip2 (PMID 16385079)
- Adm (PMID 11470465)
- Adra1b (PMID 11693201)
- Cebpa (PMID 19443575)
- Il6 (PMID 12423672)
- Kcnd3 (PMID 11249870)
- Klf4 (PMID 19729022)
- Mfn2 (PMID 17499311)
- Nrg1 (PMID 16698793)
- Ramp2 (PMID 12899678)

Phenylephrine results in increased expression of protein:
- Cdk2, Cdk4, Pcna, Rb1 (PMID 15603588)
- E2f3, E2f4, E2f5, Tfdp1 (PMID 12682052)
- Adora1, Adora2a, Adora3 (PMID 19966059)
- Bcl2, Pthlh, Timp1 (PMID 19910689)
- Ca4, Ca2, Slc26a6 (PMID 17124262)
- Ccnd1, Ccnd2, Ccnd3 (PMID 12163013)
- Clu, Tgfb1 (PMID 19443575)
- Dnm1l, Fis1 (PMID 20886221)
- Flt1, Kdr (PMID 24903162)
- Nppa, Ppp3cb (PMID 10655507)
- Prkcd, Prkce (PMID 12720544)
- Prkg1, Vim (PMID 26168186)
- Thra, Thrb (PMID 17389455)
- Adm (PMID 17250927)
- Agt (PMID 16251426)
- Brd4 (PMID 23939492)
- Cav3 (PMID 15725944)
- Ccl2 (PMID 15721863)
- Ccn2 (PMID 15276029)
- Cdh2 (PMID 17526999)
- Edn1 (PMID 15220332)
- Ednrb (PMID 15007106)
- Ep300 (PMID 23297412)
- Fos (PMID 10422649)
- Gata4 (PMID 12724418)
- Gja1 (PMID 16352648)
- Grk2 (PMID 28759639)
- Jun (PMID 12169099)
- Myh7 (PMID 17327491)
- Myocd (PMID 16556869)
- Nos3 (PMID 15753950)
- Nppb (PMID 28822817)
- Prkcb (PMID 17121852)
- Slc9a1 (PMID 15452191)
- Spp1 (PMID 10406839)
- Tgfb1i1 (PMID 19540241)
- Tnf (PMID 17872965)
- Trpc1 (PMID 17174323)
- Trpc3 (PMID 19244478)

Phenylephrine results in increased phosphorylation of protein:
- Eif4e, Eif4ebp1, Mapk14, Rps6kb1, Tsc2 (PMID 15757502)
- Mapk1, Mapk3, Mapk8, Mapk9 (PMID 10727428)
- Abl1, Bcar1 (PMID 17615370)
- Gsk3b, Sgk1 (PMID 15795328)
- Ppp1r12a, Ppp1r14a (PMID 24449418)
- Akt1 (PMID 28759639)
- Egfr (PMID 14676212)
- Elk1 (PMID 10900171)
- Jun (PMID 12169099)
- Myl2 (PMID 18202317)
- Myl9 (PMID 18835913)
- Ncf1 (PMID 15936005)
- Prkcz (PMID 27094369)
- Raf1 (PMID 15258898)

Phenylephrine results in increased activity of protein:
- Fosb, Jun, Junb (PMID 15949472)
- Mapk1, Mapk3 (PMID 11693273)
- Adra1a (PMID 12935885)
- Cth (PMID 18184479)
- Dio2 (PMID 15345674)
- Gata4 (PMID 11739382)
- Ikbkb (PMID 11381115)
- Map3k5 (PMID 15629441)
- Nos2 (PMID 15753950)
- Ppp3cb (PMID 10655507)
- Prkca (PMID 12435817)
- Prkg1 (PMID 19542178)
- Rac1 (PMID 11158304)
- Rela (PMID 18701451)
- Rhoa (PMID 15081308)
- Slc4a3 (PMID 17124262)
- Slc9a1 (PMID 16236312)
- Tyr (PMID 15278367)

Phenylephrine results in decreased expression of protein:
- Cox11, Cox17, Cox4i1 (PMID 23818984)
- Cpt1b, Ppara (PMID 19699196)
- Kcnd2, Kcnip2 (PMID 16385079)
- Adra1b (PMID 11693201)
- Atp2a2 (PMID 17287366)
- Bax (PMID 19910689)
- Cat (PMID 18171680)
- Kcnd3 (PMID 11249870)
- Klf4 (PMID 19729022)
- Mfn2 (PMID 20886221)
- Nfkbia (PMID 16421291)
- Nrg1 (PMID 16698793)
- Nup62 (PMID 25341891)
- Rrad (PMID 18056528)
- Sco2 (PMID 25107896)
- Slc8a1 (PMID 19244478)
- Thrb (PMID 11577024)

Phenylephrine affects the localization of protein:
- Ilk, Lims1, Parva (PMID 16170337)
- Cav3, Stat3 (PMID 19299911)
- Prkcd, Prkce (PMID 12720544)
- Nfatc1 (PMID 28849031)
- Nfatc4 (PMID 11044444)
- Prkcz (PMID 14736339)
- Rela (PMID 11381115)

Phenylephrine results in increased expression of:
- Egr1, Fos, Fosb, Jun, Junb (PMID 7905536)
- Cdkn1a, Cdkn1b (PMID 15603588)
- Edf1 (PMID 12729799)
- Stat3 (PMID 19299911)

Phenylephrine results in decreased activity of protein:
- Gys2, Pklr (PMID 747652)
- Atp2a2 (PMID 17287366)
- Prkcz (PMID 14736339)
- Prkg1 (PMID 19797176)
- Slc26a6 (PMID 17124262)
- Tgm2 (PMID 10801782)

Phenylephrine results in increased secretion of protein:
- Nppa, Nppb (PMID 10642269)
- Avp (PMID 11102496)
- Gnrh1 (PMID 1975657)
- Oxt (PMID 15149956)
- Tac1 (PMID 17240043)

Phenylephrine affects the expression of mRNA:
- Fstl3, Stc1, Stx11 (PMID 18158353)
- Nodal (PMID 11029149)
- Ramp1 (PMID 17250927)

Phenylephrine affects the phosphorylation of protein:
- Akt1, Mapk1, Mapk3, Rb1 (PMID 18084315)

Phenylephrine results in decreased secretion of protein:
- Adm (PMID 11470465)
- Gnrh1 (PMID 1975657)
- Tnf (PMID 12423672)

Phenylephrine results in increased expression of protein modified form:
- Mapk1, Mapk3 (PMID 10422649)
- Prkca (PMID 21565836)

Phenylephrine results in increased localization of protein:
- Csrp3 (PMID 19376126)
- Nfatc4 (PMID 16055480)

Phenylephrine affects the expression of protein:
- Fos (PMID 7844257)
- Nodal (PMID 11029149)

Phenylephrine affects the activity of protein:
- Adra1a (PMID 19133277)

Phenylephrine results in increased acetylation of protein:
- Gata4 (PMID 12724418)

Phenylephrine results in increased expression of mRNA alternative form:
- Homer1 (PMID 16786172)

Phenylephrine results in decreased expression of mRNA alternative form:
- Kcnip2 (PMID 16385079)

Phenylephrine results in increased degradation of protein:
- Nfkbia (PMID 11381115)

Phenylephrine results in decreased phosphorylation of protein:
- Nol3 (PMID 18171680)

Phenylephrine results in increased secretion of protein alternative form:
- Pomc (PMID 10898105)

Interactions in context:
- ABL1 protein affects the reaction [Phenylephrine promotes the reaction [BCAR1 protein binds to CRK protein]] (PMID 17615370)
- ABL1 protein affects the reaction [Phenylephrine promotes the reaction [CRK protein binds to WASL protein]] (PMID 17615370)
- ABL1 protein affects the reaction [Phenylephrine results in increased phosphorylation of BCAR1 protein] (PMID 17615370)
- ABL1 protein affects the susceptibility to Phenylephrine (PMID 17615370)
- AICA ribonucleotide inhibits the reaction [Phenylephrine results in decreased expression of ACADM mRNA] (PMID 19699196)
- dorsomorphin promotes the reaction [Phenylephrine results in decreased expression of ACADM mRNA] (PMID 19699196)
- MAPK8IP1 protein inhibits the reaction [Phenylephrine results in increased expression of ACTA1 mRNA] (PMID 11513749)
- N-(2-methyl-4,5-bis(methylsulfonyl)benzoyl)guanidine inhibits the reaction [Phenylephrine results in increased expression of ACTA1 mRNA] (PMID 16513848)
- Prazosin inhibits the reaction [Phenylephrine results in increased expression of ACTA1 mRNA] (PMID 17592507)
- RGS2 protein inhibits the reaction [Phenylephrine results in increased expression of ACTA1 mRNA] (PMID 16517124)
- S100A6 protein inhibits the reaction [Phenylephrine results in increased expression of ACTA1 mRNA] (PMID 15652358)
- S100B protein inhibits the reaction [Phenylephrine results in increased expression of ACTA1 mRNA] (PMID 15652358)
- TGFB1I1 protein promotes the reaction [Phenylephrine results in increased expression of ACTA1 mRNA] (PMID 19540241)
- MYOCD protein affects the reaction [Phenylephrine results in increased expression of ACTA2 mRNA] (PMID 16556869)
- ADAM17 protein affects the reaction [Phenylephrine results in increased cleavage of and results in increased secretion of EGF protein] (PMID 16760267)
- ADAM17 protein affects the reaction [Phenylephrine results in increased phosphorylation of MAPK1 protein] (PMID 16760267)
- ADAM17 protein affects the reaction [Phenylephrine results in increased phosphorylation of MAPK3 protein] (PMID 16760267)
- ADM protein inhibits the reaction [Phenylephrine results in increased expression of MYL2 mRNA] (PMID 11470465)
- ADM protein inhibits the reaction [Phenylephrine results in increased expression of NPPA mRNA] (PMID 11470465)
- ADM protein results in decreased susceptibility to Phenylephrine (PMID 15370692)
- [Phenylephrine co-treated with Isoproterenol] results in increased expression of ADM mRNA (PMID 17250927)
- [Phenylephrine co-treated with Isoproterenol] results in increased expression of ADM protein (PMID 17250927)
- 1,3-dipropyl-8-cyclopentylxanthine inhibits the reaction [N(6)-cyclopentyladenosine inhibits the reaction [Phenylephrine results in increased expression of ADORA1 mRNA]] (PMID 19966059)
- 1,3-dipropyl-8-cyclopentylxanthine inhibits the reaction [N(6)-cyclopentyladenosine inhibits the reaction [Phenylephrine results in increased expression of ADORA1 protein]] (PMID 19966059)
- ADORA1 protein affects the reaction [Phenylephrine results in increased expression of NPPA mRNA] (PMID 19966059)
- alpha,beta-methyleneadenosine 5'-diphosphate inhibits the reaction [Phenylephrine results in increased expression of ADORA1 mRNA] (PMID 19966059)
- alpha,beta-methyleneadenosine 5'-diphosphate inhibits the reaction [Phenylephrine results in increased expression of ADORA1 protein] (PMID 19966059)
- N(6)-cyclopentyladenosine inhibits the reaction [Phenylephrine results in increased expression of ADORA1 mRNA] (PMID 19966059)
- N(6)-cyclopentyladenosine inhibits the reaction [Phenylephrine results in increased expression of ADORA1 protein] (PMID 19966059)
- Prazosin inhibits the reaction [Phenylephrine results in increased expression of ADORA1 protein] (PMID 19966059)
- 2-(4-(2-carboxyethyl)phenethylamino)-5'-N-ethylcarboxamidoadenosine inhibits the reaction [Phenylephrine results in increased expression of ADORA2A mRNA] (PMID 19966059)
- 2-(4-(2-carboxyethyl)phenethylamino)-5'-N-ethylcarboxamidoadenosine inhibits the reaction [Phenylephrine results in increased expression of ADORA2A protein] (PMID 19966059)
- 8-(3-chlorostyryl)caffeine inhibits the reaction [2-(4-(2-carboxyethyl)phenethylamino)-5'-N-ethylcarboxamidoadenosine inhibits the reaction [Phenylephrine results in increased expression of ADORA2A mRNA]] (PMID 19966059)
- 8-(3-chlorostyryl)caffeine inhibits the reaction [2-(4-(2-carboxyethyl)phenethylamino)-5'-N-ethylcarboxamidoadenosine inhibits the reaction [Phenylephrine results in increased expression of ADORA2A protein]] (PMID 19966059)
- ADORA2A protein affects the reaction [Phenylephrine results in increased expression of NPPA mRNA] (PMID 19966059)
- alpha,beta-methyleneadenosine 5'-diphosphate inhibits the reaction [Phenylephrine results in increased expression of ADORA2A mRNA] (PMID 19966059)
- alpha,beta-methyleneadenosine 5'-diphosphate inhibits the reaction [Phenylephrine results in increased expression of ADORA2A protein] (PMID 19966059)
- Prazosin inhibits the reaction [Phenylephrine results in increased expression of ADORA2A protein] (PMID 19966059)
- 2,3-diethyl-4,5-dipropyl-6-phenylpyridine-3-thiocarboxylate-5-carboxylate inhibits the reaction [N(6)-(3-iodobenzyl)-5'-N-methylcarboxamidoadenosine inhibits the reaction [Phenylephrine results in increased expression of ADORA3 mRNA]] (PMID 19966059)
- 2,3-diethyl-4,5-dipropyl-6-phenylpyridine-3-thiocarboxylate-5-carboxylate inhibits the reaction [N(6)-(3-iodobenzyl)-5'-N-methylcarboxamidoadenosine inhibits the reaction [Phenylephrine results in increased expression of ADORA3 protein]] (PMID 19966059)
- ADORA3 protein affects the reaction [Phenylephrine results in increased expression of NPPA mRNA] (PMID 19966059)
- alpha,beta-methyleneadenosine 5'-diphosphate inhibits the reaction [Phenylephrine results in increased expression of ADORA3 mRNA] (PMID 19966059)
- alpha,beta-methyleneadenosine 5'-diphosphate inhibits the reaction [Phenylephrine results in increased expression of ADORA3 protein] (PMID 19966059)
- N(6)-(3-iodobenzyl)-5'-N-methylcarboxamidoadenosine inhibits the reaction [Phenylephrine results in increased expression of ADORA3 mRNA] (PMID 19966059)
- N(6)-(3-iodobenzyl)-5'-N-methylcarboxamidoadenosine inhibits the reaction [Phenylephrine results in increased expression of ADORA3 protein] (PMID 19966059)
- Prazosin inhibits the reaction [Phenylephrine results in increased expression of ADORA3 protein] (PMID 19966059)
- 8-Hydroxy-2-(di-n-propylamino)tetralin promotes the reaction [Phenylephrine binds to and results in increased activity of ADRA1A protein] (PMID 16545797)
- ADRA1A protein results in increased susceptibility to Phenylephrine (PMID 19566752)
- Calcium affects the reaction [[Phenylephrine results in increased activity of ADRA1A protein] which results in increased phosphorylation of EIF4EBP1 protein] (PMID 12935885)
- Calcium affects the reaction [[Phenylephrine results in increased activity of ADRA1A protein] which results in increased phosphorylation of MTOR protein] (PMID 12935885)
- Calcium affects the reaction [[Phenylephrine results in increased activity of ADRA1A protein] which results in increased phosphorylation of RPS6KB1 protein] (PMID 12935885)
- Ethanol inhibits the reaction [[Phenylephrine results in increased activity of ADRA1A protein] which results in increased phosphorylation of EIF4EBP1 protein] (PMID 12935885)
- Ethanol inhibits the reaction [[Phenylephrine results in increased activity of ADRA1A protein] which results in increased phosphorylation of MTOR protein] (PMID 12935885)
- Ethanol inhibits the reaction [[Phenylephrine results in increased activity of ADRA1A protein] which results in increased phosphorylation of RPS6KB1 protein] (PMID 12935885)
- GR 127935 promotes the reaction [Phenylephrine binds to and results in increased activity of ADRA1A protein] (PMID 16545797)
- Granisetron promotes the reaction [Phenylephrine binds to and results in increased activity of ADRA1A protein] (PMID 16545797)
- Lisuride promotes the reaction [Phenylephrine binds to and results in increased activity of ADRA1A protein] (PMID 16545797)
- Methysergide promotes the reaction [Phenylephrine binds to and results in increased activity of ADRA1A protein] (PMID 16545797)
- [Phenylephrine affects the activity of ADRA1A protein] which affects the transport of Potassium (PMID 19133277)
- Phenylephrine binds to and results in increased activity of ADRA1A protein (PMID 15550506, 15672411, 16545797)
- [Phenylephrine binds to and results in increased activity of ADRA1A protein] which results in increased transport of Calcium (PMID 15672411)
- [Phenylephrine results in increased activity of ADRA1A protein] which results in increased phosphorylation of EIF4EBP1 protein (PMID 12935885)
- [Phenylephrine results in increased activity of ADRA1A protein] which results in increased phosphorylation of MTOR protein (PMID 12935885)
- [Phenylephrine results in increased activity of ADRA1A protein] which results in increased phosphorylation of RPS6KB1 protein (PMID 12935885)
- [Phenylephrine results in increased activity of ADRA1A protein] which results in increased transport of Glucose (PMID 15550506)
- 4-Aminopyridine inhibits the reaction [ADRA1B protein results in increased susceptibility to Phenylephrine] (PMID 18480251)
- ADRA1B protein affects the reaction [Phenylephrine results in decreased activity of TGM2 protein] (PMID 10801782)
- ADRA1B protein results in increased susceptibility to Phenylephrine (PMID 18480251)
- chlorethylclonidine inhibits the reaction [ADRA1B protein results in increased susceptibility to Phenylephrine] (PMID 18480251)
- Estradiol promotes the reaction [ADRA1B protein results in increased susceptibility to Phenylephrine] (PMID 18480251)
- ADRA1D protein results in increased susceptibility to Phenylephrine (PMID 19566752)
- BMY 7378 inhibits the reaction [ADRA1D protein results in increased susceptibility to Phenylephrine] (PMID 19566752)
- Phenylephrine binds to and results in increased activity of ADRA1D protein (PMID 16371063)
- CGP 20712A inhibits the reaction [[Fenoterol binds to and results in increased activity of ADRB2 protein] which results in decreased susceptibility to Phenylephrine] (PMID 16474418)
- CGP 20712A inhibits the reaction [[Salmeterol Xinafoate binds to and results in increased activity of ADRB2 protein] which results in decreased susceptibility to Phenylephrine] (PMID 16474418)
- CGP 20712A inhibits the reaction [[Terbutaline binds to and results in increased activity of ADRB2 protein] which results in decreased susceptibility to Phenylephrine] (PMID 16474418)
- [Fenoterol binds to and results in increased activity of ADRB2 protein] which results in decreased susceptibility to Phenylephrine (PMID 16474418)
- Pertussis Toxin promotes the reaction [[Salmeterol Xinafoate binds to and results in increased activity of ADRB2 protein] which results in decreased susceptibility to Phenylephrine] (PMID 16474418)
- Pertussis Toxin promotes the reaction [[Terbutaline binds to and results in increased activity of ADRB2 protein] which results in decreased susceptibility to Phenylephrine] (PMID 16474418)
- [Salmeterol Xinafoate binds to and results in increased activity of ADRB2 protein] which results in decreased susceptibility to Phenylephrine (PMID 16474418)
- [Terbutaline binds to and results in increased activity of ADRB2 protein] which results in decreased susceptibility to Phenylephrine (PMID 16474418)
- AGT protein affects the susceptibility to Phenylephrine (PMID 2298476)
- AGT protein promotes the reaction [Phenylephrine results in increased expression of FOS mRNA] (PMID 7900855)
- Losartan inhibits the reaction [[Phenylephrine results in increased expression of AGT protein] which results in increased activity of MMP2 protein] (PMID 16251426)
- [Phenylephrine results in increased expression of AGT protein] which results in increased activity of MMP2 protein (PMID 16251426)
- PRKCZ protein affects the reaction [Phenylephrine results in increased expression of AGT mRNA] (PMID 27094369)
- [CGP 42112A binds to and results in increased activity of AGTR2 protein] which affects the susceptibility to Phenylephrine (PMID 19151255)
- [PD 123319 binds to and results in decreased activity of AGTR2 protein] which affects the susceptibility to Phenylephrine (PMID 19151255)
- GRK2 protein affects the reaction [Phenylephrine results in increased phosphorylation of AKT1 protein] (PMID 28759639)
- 1,2-bis(2-aminophenoxy)ethane N,N,N',N'-tetraacetic acid acetoxymethyl ester inhibits the reaction [Phenylephrine results in increased expression of ATP2A2 protein] (PMID 16236312)
- ATP2A2 protein affects the susceptibility to Phenylephrine (PMID 21952229)
- (+)-JQ1 compound inhibits the reaction [Phenylephrine results in decreased expression of ATP2A2 mRNA] (PMID 23939492)
- [Phenylephrine results in decreased expression of ATP2A2 protein] which results in decreased transport of Calcium (PMID 19244478)
- [[Phenylephrine results in increased activity of SLC9A1 protein] which results in increased transport of Calcium] which results in increased expression of ATP2A2 protein (PMID 16236312)
- Prazosin inhibits the reaction [Phenylephrine results in decreased expression of ATP2A2 mRNA] (PMID 11577024, 17592507)
- THRB protein affects the reaction [Phenylephrine results in decreased expression of ATP2A2 protein] (PMID 11577024)
- Triiodothyronine inhibits the reaction [Phenylephrine results in decreased expression of ATP2A2 mRNA] (PMID 11577024)
- Phenylephrine inhibits the reaction [Iodine-131 inhibits the reaction [PAFAH1B1 protein binds to ATXN1 protein]] (PMID 32278511)
- Adenosine Triphosphate promotes the reaction [Phenylephrine results in increased secretion of AVP protein] (PMID 11102496)
- bisindolylmaleimide I inhibits the reaction [[Phenylephrine co-treated with Adenosine Triphosphate] results in increased secretion of AVP protein] (PMID 11102496)
- Dactinomycin inhibits the reaction [[Phenylephrine co-treated with Adenosine Triphosphate] results in increased secretion of AVP protein] (PMID 11102496)
- Dexamethasone inhibits the reaction [Phenylephrine results in increased secretion of AVP protein] (PMID 2271928)
- pyridoxal phosphate-6-azophenyl-2',4'-disulfonic acid inhibits the reaction [[Phenylephrine co-treated with Adenosine Triphosphate] results in increased secretion of AVP protein] (PMID 11102496)
- PTHLH protein affects the reaction [Phenylephrine results in decreased expression of BAX protein] (PMID 19910689)
- Phenylephrine promotes the reaction [BCAR1 protein binds to CRK protein] (PMID 17615370)
- BCL2 protein affects the reaction [Phenylephrine results in increased expression of TIMP1 protein] (PMID 19910689)
- Phenylephrine inhibits the reaction [Doxorubicin results in decreased expression of BCL2 mRNA] (PMID 35979984)
- Phenylephrine inhibits the reaction [Oxygen deficiency results in decreased expression of BCL2 mRNA] (PMID 11042672)
- Phenylephrine inhibits the reaction [Oxygen deficiency results in decreased expression of BCL2 protein] (PMID 11042672)
- PTHLH protein affects the reaction [Phenylephrine results in increased expression of BCL2 mRNA] (PMID 19910689)
- PTHLH protein affects the reaction [Phenylephrine results in increased expression of BCL2 protein] (PMID 19910689)
- Phenylephrine inhibits the reaction [Doxorubicin results in decreased expression of BCL2L1 mRNA] (PMID 35979984)
- Phenylephrine inhibits the reaction [Oxygen deficiency results in decreased expression of BCL2L1 mRNA] (PMID 11042672)
- Phenylephrine inhibits the reaction [Oxygen deficiency results in decreased expression of BCL2L1 protein] (PMID 11042672)
- Phenylephrine promotes the reaction [BRD4 protein binds to NPPA promoter] (PMID 23939492)
- CABIN1 protein inhibits the reaction [Phenylephrine results in increased activity of PPP3CB protein] (PMID 10655507)
- CABIN1 protein inhibits the reaction [Phenylephrine results in increased expression of NPPA mRNA] (PMID 10655507)
- CABIN1 protein inhibits the reaction [Phenylephrine results in increased expression of NPPA protein] (PMID 10655507)
- CABIN1 protein promotes the reaction [Phenylephrine results in decreased expression of KCND2 mRNA] (PMID 17060317)
- CABIN1 protein promotes the reaction [Phenylephrine results in decreased expression of KCND2 protein] (PMID 17060317)
- CALCA protein affects the susceptibility to Phenylephrine (PMID 18055875)
- [Phenylephrine co-treated with Isoproterenol] results in increased expression of CALCRL mRNA (PMID 17250927)
- CAMK2D protein promotes the reaction [Phenylephrine results in increased activity of MAP3K5 protein] (PMID 15629441)
- Phenylephrine inhibits the reaction [Oxygen deficiency results in increased activity of CASP3 protein] (PMID 11042672)
- Phenylephrine inhibits the reaction [Spermine binds to and results in increased activity of CASR protein] (PMID 11071898)
- CAT protein inhibits the reaction [Phenylephrine results in decreased expression of MFN2 protein] (PMID 20886221)
- CAT protein inhibits the reaction [Phenylephrine results in increased expression of DNM1L protein] (PMID 20886221)
- CAT protein inhibits the reaction [Phenylephrine results in increased expression of FIS1 protein] (PMID 20886221)
- CAT protein inhibits the reaction [Phenylephrine results in increased phosphorylation of and results in increased activity of MAPK1 protein] (PMID 16513848)
- CAT protein inhibits the reaction [Phenylephrine results in increased phosphorylation of and results in increased activity of MAPK3 protein] (PMID 16513848)
- 1,2-bis(2-aminophenoxy)ethane N,N,N',N'-tetraacetic acid acetoxymethyl ester inhibits the reaction [Phenylephrine results in increased expression of CAV3 mRNA] (PMID 15725944)
- 1,2-bis(2-aminophenoxy)ethane N,N,N',N'-tetraacetic acid acetoxymethyl ester inhibits the reaction [Phenylephrine results in increased expression of CAV3 protein] (PMID 15725944)
- Cyclosporine inhibits the reaction [Phenylephrine results in increased expression of CAV3 mRNA] (PMID 15725944)
- Cyclosporine inhibits the reaction [Phenylephrine results in increased expression of CAV3 protein] (PMID 15725944)
- KN 62 inhibits the reaction [Phenylephrine results in increased expression of CAV3 mRNA] (PMID 15725944)
- KN 62 inhibits the reaction [Phenylephrine results in increased expression of CAV3 protein] (PMID 15725944)
- 4-(3-(2-propyl-3-hydroxy-4-acetyl)phenoxy)propyloxyphenoxy acetic acid inhibits the reaction [Phenylephrine results in increased expression of CCL2 mRNA] (PMID 15721863)
